Organism: Homo sapiens
Source: HPA subcellular, additional location

Members (2):
FGF23, SENP7

Category: Centrosome;Cytosol;Nuclear bodies